Subunit: GSTA4
Organism: Homo sapiens

Complexes listed under this subunit:
1. GSTA4 x8 [PDB; PDB:1gul, PDB:1gum, PDB:3ik7]